Pathway: (R)-mevalonate biosynthesis
Organism: Aspergillus terreus (strain NIH 2624 / FGSC A1156)

Class: Metabolic intermediate biosynthesis

Sub-pathway: (R)-mevalonate from acetyl-CoA
Step 3 of 3: 3-hydroxy-3-methylglutaryl-coenzyme A reductase, gene ATEG_09965, UniProt Q0C8L9, EC 1.1.1.34
  (R)-mevalonate + 2 NADP(+) + CoA = (3S)-3-hydroxy-3-methylglutaryl-CoA + 2 NADPH + 2 H(+) [RHEA:15989]
  Location: Endoplasmic reticulum membrane; Multi-pass membrane protein
  Evidence for the pathway: by similarity
